SynGO synapse annotation of TSC2
GO-CAM causal activity model. Organism: Homo sapiens.
Rationale: Thirty-six subjects pooled into 18 samples (8 pairs bipolar disorder and 10 pairs of control) were studied (Table 1). A total of 2867 proteins were identified by tandem mass spectrometry (Q-Exactive) after data input to the MaxQuant bioinformatics software (Max-Planck Institute for Biochemistry, Munich, Germany). Proteins were excluded if they were detected in less than 50% of samples from each group, leaving 2033 proteins for inclusion in the final statistical analysis (Supplementary Table 2). Six hundred twenty proteins were differentially expressed in bipolar disorder compared with controls (P≤0.05). Two hundred eighty-eight proteins were found to be significantly differentially expressed after correcting for multiple testing with FDR<0.05 (Supplementary Table 2 and Supplementary Figure 1). Rheb is not in the deferentially expressed proteins between the different groups but it was detected in the MS data.. Experimental description: Human postmortem brain tissue of the supragenual (BA24) ACC was obtained from the Stanley Medical Research Institute's Array Collection.
Gene products: TSC2

Annotated activities:
1. activity of TSC2 [cell fractionation, mass spectrometry: PMID 27898073]
   occurs in: postsynaptic density (part of cerebral cortex) [PMID 27898073]
2. activity of TSC2 [cell fractionation, mass spectrometry: PMID 27898073]
   occurs in: postsynaptic density (part of brain) [PMID 27898073]